Source: MetaCyc pathway diagram

Processes:
1. phloroglucinol + SAM => H+ + SAH + 3,5-dihydroxyanisole
   catalysed by: phloroglucinol O-methyltransferase
2. 3,5-dihydroxyanisole + SAM => H+ + 3,5-dimethoxyphenol + SAH
   catalysed by: 3,5-dimethoxyphenol O-methyltransferase [multifunctional]; 3,5-dihydroxyanisole O-methyltransferase [multifunctional]; OMT2; OMT1
3. 3,5-dimethoxyphenol + SAM => SAH + H+ + 1,3,5-trimethoxybenzene
   catalysed by: 3,5-dimethoxyphenol O-methyltransferase [multifunctional]; OMT1; OMT2

This is the pathway 1,3,5-trimethoxybenzene biosynthesis

Identifier: PWY-5765
